Transcription factor: ZIC1 (Zic family zinc finger 1)
Species: Homo sapiens
Database: OmniPath curated transcription factor targets

Targets, with the resources that list them (5):
- EIF3M (eukaryotic translation initiation factor 3 subunit M): CollecTRI, DoRothEA, TRRUST; PMID 20713527
- BCL2L13 (BCL2 like 13): CollecTRI, DoRothEA, TRRUST; PMID 20713527
- APOE (apolipoprotein E): CollecTRI, DoRothEA, DoRothEA-A, ExTRI, HOCOMOCO, NTNU.Curated, PAZAR, TFe; PMID 11038359
- JUND (JunD proto-oncogene, AP-1 transcription factor subunit): CollecTRI, DoRothEA, TRRUST; PMID 20713527
- TLCD3A (TLC domain containing 3A): CollecTRI, DoRothEA, TRRUST; PMID 20713527
